Reaction: p-Nitrostyrene oxide + H2O = 1-(4-Nitrophenyl)ethane-1,2-diol
Not balanced or not checked.
Compounds:
- p-Nitrostyrene oxide (MNXM163880; sabiorkM:25445), C8H7NO3, charge 0, SMILES O=[N+]([O-])C1=CC=C(C2CO2)C=C1
- H2O (WATER; mnx:WATER), H2O, charge 0, SMILES [H]O[H]
- 1-(4-Nitrophenyl)ethane-1,2-diol (MNXM165452; sabiorkM:27514)

The same reaction in each source database:
- SABIO-RK: H2O + p-Nitrostyrene oxide = 1-(4-Nitrophenyl)ethane-1,2-diol

Names: soluble epoxide hydrolase
EC numbers: 3.3.2.10 (soluble epoxide hydrolase)
Source identifiers: SABIO-RK 12247
MetaNetX MNXR131187
